Compound: 2(5H)-Furanone
KEGG compound C17601
Also called: gamma-Crotonolactone; Butenolide

Properties:
  Formula: C4H4O2
  Exact mass: 84.0211
  Mol weight: 84.07

Cross-references:
  CAS: 497-23-4
  PubChem: 96023946
  ChEBI: 38118
  J-GLOBAL: J82.323F
